Pathway figure: Canonical Wnt/Beta-catenin signalling in epithelial homeostasis and HPV-modulated homeostasis
Paper: Modulation of epithelial homeostasis by HPV using Notch and Wnt. June See Chong, et al. Tumour Virus Res. 2024 Dec;18(NA). PMC11617312, F3
Possible Homo sapiens genes, matched automatically to the figure's text: CTNNB1, APC, NHERF1, SIAH1

Caption: Canonical Wnt/β-catenin signalling in epithelial homeostasis and HPV-modulated homeostasis. A) Signalling cells secrete canonical Wnt ligands, such as Wnt3a, to activate the Wnt/β-catenin signalling which promotes self-renewal and inhibits differentiation in stem cells. Non-canonical Wnt5a ligand and tumour suppressor NHERF1 bind to Frizzled, thereby inhibiting Wnt3a-dependent LRP phosphorylation and inhibiting accumulation of β-catenin. Inhibition of canonical Wnt signalling has been reported to induce epithelial cell differentiation [79,82,85]. B) HPVs use E6 and E7 to increase canonical Wnt/β-catenin signalling. i) High-risk E6-dependent degradation of p53 prevents the transcriptional activation of ubiquitin ligase Siah-1 which degrades β-catenin; ii) High and low-risk E6 cooperate with E6AP to degrade NHERF1 which subsequently activates the Wnt/β-catenin signalling pathway; iii) High-risk E7 increases the accumulation of phosphorylated NHERF1 which is preferentially targeted by E6 for degradation [89,90,94]. C) Table summarizes the interactions of Wnt components, including Siah-1 and NHERF1, with Alpha- and Beta- HPV E6 and E7
